Reaction: 5-dehydro-4-deoxy-D-glucuronate (MNXM729033) + beta-D-Glc-(1->4)-alpha-L-Rha-(1->3)-D-Glc (MNXM737222) = beta-D-Delta(4)-GlcA-(1->4)-beta-D-Glc-(1->4)-alpha-L-Rha-(1->3)-D-Glc (MNXM737220) + H2O (WATER)
Mass and charge balanced.
Compounds:
- 5-dehydro-4-deoxy-D-glucuronate (MNXM729033; chebi:17117), C6H7O6, charge -1, SMILES O=C[C@H](O)[C@@H](O)CC(=O)C(=O)[O-]
- beta-D-Glc-(1->4)-alpha-L-Rha-(1->3)-D-Glc (MNXM737222; chebi:134389), C18H32O15, charge 0, SMILES C[C@@H]1O[C@@H](O[C@H]2[C@H](O)[C@@H](CO)OC(O)[C@@H]2O)[C@H](O)[C@H](O)[C@H]1O[C@@H]1O[C@H](CO)[C@@H](O)[C@H](O)[C@H]1O
- beta-D-Delta(4)-GlcA-(1->4)-beta-D-Glc-(1->4)-alpha-L-Rha-(1->3)-D-Glc (MNXM737220; chebi:134390), C24H37O20, charge -1, SMILES C[C@@H]1O[C@@H](O[C@H]2[C@H](O)[C@@H](CO)OC(O)[C@@H]2O)[C@H](O)[C@H](O)[C@H]1O[C@@H]1O[C@H](CO)[C@@H](O[C@@H]2OC(C(=O)[O-])=C[C@H](O)[C@H]2O)[C@H](O)[C@H]1O
- H2O (WATER; mnx:WATER), H2O, charge 0, SMILES [H]O[H]

The same reaction in each source database:
- KEGG: beta-D-4-Deoxy-Delta4-GlcA-(1->4)-beta-D-Glc-(1->4)-alpha-L-Rha-(1->3)-D-Glc + H2O <=> 5-Dehydro-4-deoxy-D-glucuronate + beta-D-Glc-(1->4)-alpha-L-Rha-(1->3)-D-Glc
- Rhea: beta-D-Delta(4)-GlcA-(1->4)-beta-D-Glc-(1->4)-alpha-L-Rha-(1->3)-D-Glc + H2O = beta-D-Glc-(1->4)-alpha-L-Rha-(1->3)-D-Glc + 5-dehydro-4-deoxy-D-glucuronate
- ModelSEED: H2O + beta-D-4-Deoxy-delta4-GlcA-(1->4)-beta-D-Glc-(1->4)-alpha-L-Rha-(1->3)-beta-D-Glc = 5-keto-4-deoxyuronate + beta-D-Glc-(1->4)-alpha-L-Rha-(1->3)-beta-D-Glc

Names: beta-D-4-deoxy-Delta4-GlcAp-(1->4)-beta-D-Glcp-(1->4)-alpha-L-Rhap-(1->3)-beta-D-Glcp beta-D-4-deoxy-Delta4-GlcAp hydrolase; unsaturated glucuronyl hydrolase (ambiguous); RXN-12270.c; UGL (ambiguous); beta-D-4-deoxy-delta4-GlcAp-(1->4)-beta-D-Glcp-(1->4)-alpha-L-Rhap-(1->3)-beta-D-Glcp beta-D-4-deoxy-delta4-GlcAp hydrolase; gellan tetrasaccharide unsaturated glucuronyl hydrolase; gellan tetrasaccharide unsaturated glucuronosyl hydrolase
EC numbers: 3.2.1.179 (gellan tetrasaccharide unsaturated glucuronosyl hydrolase)
Source identifiers: KEGG R09831, Rhea 31635, ModelSEED rxn22732
MetaNetX MNXR113233
